# nicotinic acetylcholine receptor α5 subunit
Class: ligand-gated ion channel
Family: Nicotinic acetylcholine receptors  (nACh)
Genes: human CHRNA5; mouse Chrna5; rat Chrna5

Ligands:
α-conotoxin MII (antagonist, selective; human)
α-conotoxin PnIA (antagonist, selective; human)
α-conotoxin TxIA (antagonist, selective; human)
α-conotoxin-GIC (antagonist, selective; human)